Schematic diagram illustrates the impact of targeted activation of ErbB4 receptor on hippocampal neuronal damage, neuroinflammation, and cognitive functions in mice exposed to PS-MPs
Targeted activation of ErbB4 receptor ameliorates neuronal deficits and neuroinflammation in a food-borne polystyrene microplastic exposed mouse model. Chong Liu, et al. J Neuroinflammation. 2025;22(NA). PMC11910855, F8

The schematic diagram illustrates the impact of targeted activation of ErbB4 receptor on hippocampal neuronal damage, neuroinflammation, and cognitive functions in mice exposed to PS-MPs. The small molecule ErbB4 receptor agonist (E4A) binds to the ErbB4 receptor, initiating its downstream signaling pathway. This activation leads to the upregulation of SIRT3 protein expression, which enhances mitochondrial redox homeostasis, increases ATP production, and ameliorates mitochondrial dysfunction. Additionally, there is an upregulation of synaptic-related proteins, which contributes to the repair of synaptic damage and enhancement of synaptic function. As hippocampal neuronal function improves, the activation of the TLR4 receptor by pro-inflammatory factors in microglia is reduced, resulting in diminished phosphorylation of NF-κB and decreased activation of the NLRP3 inflammasome towards Caspase-1. Consequently, there is a reduction in the conversion of the IL-1β precursor to its mature form, thereby alleviating hippocampal neuroinflammation and ultimately enhancing the learning and cognitive functions of PS-MPs-exposed mice. The diagram was created with MedPeer (www.medpeer.cn)

Possible Homo sapiens genes, matched automatically to the figure's text: ERBB4, SYT1, TLR4, SIRT3, SYP, DOCK3, NLRP3
